Left side:
- 3-oxo-(13Z)-eicosenoyl-CoA [(13Z)-3-oxoicosenoyl-CoA(4−)]: CHEBI:76559; formula C41H66N7O18P3S, charge -4; SMILES CCCCCC/C=C\CCCCCCCCCC(=O)CC(=O)SCCNC(=O)CCNC(=O)[C@H](O)C(C)(C)COP(=O)([O-])OP(=O)([O-])OC[C@H]1O[C@@H](n2cnc3c(N)ncnc32)[C@H](O)[C@@H]1OP(=O)([O-])[O-]
- NADPH [NADPH(4−)]: CHEBI:57783; formula C21H26N7O17P3, charge -4; SMILES NC(=O)C1=CN([C@@H]2O[C@H](COP(=O)([O-])OP(=O)([O-])OC[C@H]3O[C@@H](n4cnc5c(N)ncnc54)[C@H](OP(=O)([O-])[O-])[C@@H]3O)[C@@H](O)[C@H]2O)C=CC1
- H(+) [hydron]: CHEBI:15378; formula H, charge 1; SMILES [H+]
Right side:
- (R)-3-hydroxy-(13Z)-eicosenoyl-CoA [(3R,13Z)-3-hydroxyicosenoyl-CoA(4−)]: CHEBI:76561; formula C41H68N7O18P3S, charge -4; SMILES CCCCCC/C=C\CCCCCCCCC[C@@H](O)CC(=O)SCCNC(=O)CCNC(=O)[C@H](O)C(C)(C)COP(=O)([O-])OP(=O)([O-])OC[C@H]1O[C@@H](n2cnc3c(N)ncnc32)[C@H](O)[C@@H]1OP(=O)([O-])[O-]
- NADP(+) [NADP(3−)]: CHEBI:58349; formula C21H25N7O17P3, charge -3; SMILES NC(=O)c1ccc[n+]([C@@H]2O[C@H](COP(=O)([O-])OP(=O)([O-])OC[C@H]3O[C@@H](n4cnc5c(N)ncnc54)[C@H](OP(=O)([O-])[O-])[C@@H]3O)[C@@H](O)[C@H]2O)c1
Reaction SMILES (left to right): CCCCCC/C=C\CCCCCCCCCC(=O)CC(=O)SCCNC(=O)CCNC(=O)[C@H](O)C(C)(C)COP(=O)([O-])OP(=O)([O-])OC[C@H]1O[C@@H](N2C=NC3=C2N=CN=C3N)[C@H](O)[C@@H]1OP(=O)([O-])[O-].NC(=O)C1=CN([C@@H]2O[C@H](COP(=O)([O-])OP(=O)([O-])OC[C@H]3O[C@@H](N4C=NC5=C4N=CN=C5N)[C@H](OP(=O)([O-])[O-])[C@@H]3O)[C@@H](O)[C@H]2O)C=CC1.[H+]>>CCCCCC/C=C\CCCCCCCCC[C@@H](O)CC(=O)SCCNC(=O)CCNC(=O)[C@H](O)C(C)(C)COP(=O)([O-])OP(=O)([O-])OC[C@H]1O[C@@H](N2C=NC3=C2N=CN=C3N)[C@H](O)[C@@H]1OP(=O)([O-])[O-].NC(=O)C1=CC=C[N+]([C@@H]2O[C@H](COP(=O)([O-])OP(=O)([O-])OC[C@H]3O[C@@H](N4C=NC5=C4N=CN=C5N)[C@H](OP(=O)([O-])[O-])[C@@H]3O)[C@@H](O)[C@H]2O)=C1
Status: approved, chemically balanced.

Literature: PMID:12482854

These participants make up RHEA:39695: 3-oxo-(13Z)-eicosenoyl-CoA + NADPH + H(+) = (R)-3-hydroxy-(13Z)-eicosenoyl-CoA + NADP(+)
